# Triosephosphate isomerase (gene TPIA, UniProt Q8A0U2, HMDBP13035); also called TIM, TPI, Triose-phosphate isomerase

Organism: Bacteroides thetaiotaomicron VPI-5482
EC: 5.3.1.1
Specific function: Involved in the gluconeogenesis. Catalyzes stereospecifically the conversion of dihydroxyacetone phosphate (DHAP) to D-glyceraldehyde-3-phosphate (G3P).
Domains: TIM (PF00121)

## Reactions
Glyceraldehyde 3-phosphate = Dihydroxyacetone phosphate (experimental data; R01015)

## Pathways
Biosynthesis of amino acids (map01230); Biosynthesis of secondary metabolites (map01110); Carbon metabolism (map01200); Fructose and mannose metabolism (map00051); gluconeogenesis; glycolysis; Glycolysis / Gluconeogenesis (map00010); Inositol phosphate metabolism (map00562); Microbial metabolism in diverse environments (map01120)

## Gene Ontology
Biological process: glyceraldehyde-3-phosphate biosynthetic process; gluconeogenesis; glycolysis; glycerol catabolic process
Cellular component: cytosol
Molecular function: triose-phosphate isomerase activity

## References
PMID 12663928